# WNT Signaling
Organism: Homo sapiens
SIGNOR pathway: SIGNOR-WNT

The Wnt signaling pathway is a conserved pathway in animals, that directs cell proliferation, cell polarity and cell fate determination during embryonic development and tissue homeostasis. The extracellular Wnt signal stimulates several intra-cellular signal transduction cascades. The three best-characterized WNT pathways are shown: the canonical or Wnt/Beta-catenin dependent pathway and the non-canonical or Beta-catenin-independent pathway, that can be divided into the Planar Cell Polarity pathway, which is prominently involved in the regulation of cell polarity, cell motility and morphogenetic movements; and the Wnt/Ca2+ pathway, which regulates the transcription of genes controlling cell fate and cell migration.

Causal relations, from stimulus to outcome:
WNT7A (Protein Wnt-7a) [extracellular] up-regulates the activity of LRP5 [receptor] by binding.
  Evidence (PMID 15578921; Homo sapiens): Wnt proteins bind to the frizzled receptors and lrp5/6 co-receptors, and through stabilizing the critical mediator betBeta-catenin, initiate a complex signaling cascade that plays an important role in regulating cell proliferation and differentiation.

WNT7A [extracellular] up-regulates the activity of Frizzled (protein family) [receptor] by binding.
  Evidence (PMID 15578921; Homo sapiens): Wnt proteins bind to the frizzled receptors and lrp5/6 co-receptors, and through stabilizing the critical mediator betBeta-catenin, initiate a complex signaling cascade that plays an important role in regulating cell proliferation and differentiation.

WNT7A [extracellular] up-regulates the activity of LRP6 [receptor] by binding.
  Evidence (PMID 15578921; Homo sapiens): Wnt proteins bind to the frizzled receptors and lrp5/6 co-receptors, and through stabilizing the critical mediator betBeta-catenin, initiate a complex signaling cascade that plays an important role in regulating cell proliferation and differentiation.

DKK1 (Dickkopf-related protein 1) [extracellular] down-regulates LRP6 [receptor] by binding.
  Evidence (PMID 11448771; Homo sapiens): We report that dkk-1 is a high-affinity ligand for lrp6 and inhibits wnt signaling by preventing fz-lrp6 complex formation induced by wnt. Dkk1 has been shown to inhibit wnt by binding to and antagonizing lrp5/6.

WNT11 (Protein Wnt-11) [extracellular] up-regulates the activity of LRP6 [receptor] by binding.
  Evidence (PMID 15578921; Homo sapiens): Wnt proteins bind to the frizzled receptors and lrp5/6 co-receptors, and through stabilizing the critical mediator betBeta-catenin, initiate a complex signaling cascade that plays an important role in regulating cell proliferation and differentiation.

WNT11 [extracellular] up-regulates the activity of Frizzled (protein family) [receptor] by binding.
  Evidence (PMID 16273260; Homo sapiens, lung cancer cell, melanoma cell): Human wnt5a, wnt5b and wnt11 are non-canonical wnt ligands transducing pcp signals through fzd3 or fzd6 receptors.

WNT1 (Proto-oncogene Wnt-1) [extracellular] up-regulates the activity of LRP5 [receptor] by binding.
  Evidence (PMID 15578921; Homo sapiens): Wnt proteins bind to the frizzled receptors and lrp5/6 co-receptors, and through stabilizing the critical mediator betBeta-catenin, initiate a complex signaling cascade that plays an important role in regulating cell proliferation and differentiation.
  Evidence (PMID 21078818; Homo sapiens, HEK-293 cell): Ligands such as wnt1, wnt3a, and wnt8 couple the seventransmembrane domain receptor frizzled (fzd) and the single-membrane-spanning low-density receptor-related protein 5/6 (lrp5/6) to activate wnt?Beta-catenin signaling.

WNT1 [extracellular] up-regulates the activity of LRP6 [receptor] by binding.
  Evidence (PMID 21078818; Homo sapiens, HEK-293 cell): Ligands such as wnt1, wnt3a, and wnt8 couple the seventransmembrane domain receptor frizzled (fzd) and the single-membrane-spanning low-density receptor-related protein 5/6 (lrp5/6) to activate wnt?Beta-catenin signaling.

WNT1 [extracellular] up-regulates the activity of Frizzled (protein family) [receptor] by binding.
  Evidence (PMID 16936075; Mus musculus, muscle): Here, we report that the Wnt signal is transduced in muscle progenitor cells by at least two Frizzled (Fz) receptors (Fz1 and/or Fz6)

WNT5A (Protein Wnt-5a) [extracellular] up-regulates the activity of LRP6 [receptor] by binding.
  Evidence (PMID 15578921; Homo sapiens): Wnt proteins bind to the frizzled receptors and lrp5/6 co-receptors, and through stabilizing the critical mediator betBeta-catenin, initiate a complex signaling cascade that plays an important role in regulating cell proliferation and differentiation.

WNT5A [extracellular] up-regulates the activity of Frizzled (protein family) [receptor] by binding.
  Evidence (PMID 16273260; Homo sapiens): Human wnt5a, wnt5b and wnt11 are non-canonical wnt ligands transducing pcp signals through fzd3 or fzd6 receptors.

WNT3A (Protein Wnt-3a) [extracellular] up-regulates the activity of LRP6 [receptor] by binding.
  Evidence (PMID 16890161; Homo sapiens, HeLa-S3 cell): Here, we present evidence that lrp6 is internalized with caveolin and that the components of this endocytic pathway are required not only for wnt-3a-induced internalization of lrp6 but also for accumulation of beta-catenin.
  Evidence (PMID 21078818; Homo sapiens, HEK-293 cell): Ligands such as wnt1, wnt3a, and wnt8 couple the seventransmembrane domain receptor frizzled (fzd) and the single-membrane-spanning low-density receptor-related protein 5/6 (lrp5/6) to activate wnt?Beta-catenin signaling.All the frizzled genes studied have
  Evidence (PMID 15578921; Homo sapiens): Wnt proteins are a large family of secreted glycoproteins. Wnt proteins bind to the Frizzled receptors and LRP5/6 co-receptors, and through stabilizing the critical mediator betBeta-catenin, initiate a complex signaling cascade that plays an important role in regulating cell proliferation and differentiation.

WNT3A [extracellular] up-regulates the activity of LRP5 [receptor] by binding.
  Evidence (PMID 21078818; Homo sapiens): Ligands such as wnt1, wnt3a, and wnt8 couple the seventransmembrane domain receptor frizzled (fzd) and the single-membrane-spanning low-density receptor-related protein 5/6 (lrp5/6) to activate wnt?Beta-catenin signaling.All the frizzled genes studied have
  Evidence (PMID 15578921; Homo sapiens): Wnt proteins bind to the frizzled receptors and lrp5/6 co-receptors, and through stabilizing the critical mediator betBeta-catenin, initiate a complex signaling cascade that plays an important role in regulating cell proliferation and differentiation.

WNT3A [extracellular] up-regulates the activity of Frizzled (protein family) [receptor] by binding.
  Evidence (PMID 21078818; Homo sapiens): Ligands such as wnt1, wnt3a, and wnt8 couple the seventransmembrane domain receptor frizzled (fzd) and the single-membrane-spanning low-density receptor-related protein 5/6 (lrp5/6) to activate wnt Beta-catenin signaling.

SFRP1 (Secreted frizzled-related protein 1) [extracellular] down-regulates WNT1 [extracellular] by binding.
  Evidence (PMID 10347172; Homo sapiens, T-lymphocyte): Frp inhibits wnt signaling through interactions with wnt and/or formation of nonfunctional complexes with the frizzled receptor. here we demonstrate that frza, a sfrp that is highly expressed in vascular endothelium and a variety of epithelium, specifically binds to wnt-1 protein, but not wnt-5a protein, and modulates wnt-1 signaling.

Wnt (protein family: WNT10B, WNT7A, WNT9A, WNT9B, WNT11, WNT1, WNT2, WNT5A, WNT3, WNT3A, WNT4, WNT7B, WNT2B, WNT8B, WNT10A, WNT8A, WNT5B, WNT16, WNT6) [extracellular] up-regulates the activity of Frizzled (protein family) [receptor] by binding.
  Evidence (PMID 23290138; Homo sapiens): Wnt proteins bind to the frizzled receptors and lrp5/6 co-receptors, and through stabilizing the critical mediator betBeta-catenin, initiate a complex signaling cascade that plays an important role in regulating cell proliferation and differentiation.

Wnt (protein family) [extracellular] up-regulates the activity of LRP6 [receptor] by binding.
  Evidence (PMID 15578921; Homo sapiens): Wnt proteins bind to the frizzled receptors and lrp5/6 co-receptors, and through stabilizing the critical mediator betBeta-catenin, initiate a complex signaling cascade that plays an important role in regulating cell proliferation and differentiation.

CSNK1A1 (Casein kinase I isoform alpha) down-regulates CTNNB1 by phosphorylation at Ser45 (GATTTAPsLSGKGNP).
  Evidence (PMID 20419129; Homo sapiens): Specifically, ck1_ phosphorylates _-catenin at s45, which primes this n-terminal region for subsequent phosphorylations by gsk3 at t41, s37 and s33 [7]. These latter two phosphorylations are recognized by the e3-ligase component, _-trcp, for ultimate ubiquitylation and destruction by the proteosome

ROCK1 (Rho-associated protein kinase 1) up-regulates the activity of MAPK8 by phosphorylation.
  Evidence (PMID 15068801; Homo sapiens): Instead, we found that rock activates jnk, which then phosphorylates c-jun and atf2 when bound to the c-jun promoter.

CREB1 (Cyclic AMP-responsive element-binding protein 1) [nuclear factor] up-regulates Survival (phenotype) (indirect).
  Evidence (PMID 20660310; Homo sapiens): beta-catenin/CBP-driven transcription is critical for maintenance of an undifferentiated/proliferative state

CREB1 [nuclear factor] increases the expression of CTNNB1 by transcriptional regulation (indirect).
  Evidence (PMID 10775268; Xenopus laevis): Here we demonstrate that the closely related acetyltransferases p300 and cbp potentiate beta-catenin-mediated activation of the siamois promoter

LRP5 (Low-density lipoprotein receptor-related protein 5) [receptor] destabilizes GSK3B/Axin/APC (complex) by relocalization.
  Evidence (PMID 11336703; Homo sapiens): Lrp-5, a close homolog of lrp-6 (hey et al., 1998), functions as a coreceptor for wnt proteins in mammalian cells and that it can transduce the canonical wnt signals, at least in part by binding and recruiting axin to membranes

LRP6 (Low-density lipoprotein receptor-related protein 6) [receptor] down-regulates the activity of GSK3B/Axin/APC (complex) by binding.
  Evidence (PMID 19107203; Homo sapiens; PPPSPxS motif in LRP6/5 must be phosphorylated.): These observations demonstrate that phosphorylated lrp6/5 both recruits and directly inhibits gsk3beta using two distinct portions of its cytoplasmic sequence binding of wnts to the coreceptors frizzled and lrp6/5 leads to phosphorylation of pppspxs motifs in the lrp6/5 intracellular region and the inhibition of gsk3beta bound to the scaffold protein axin.These Observations demonstrate that phosphorylated lrp6/5 both recruits and directly inhibits gsk3beta using two distinct portions of its cytoplasmic sequence.

Frizzled (protein family: FZD9, FZD6, FZD7, FZD5, FZD2, FZD8, FZD3, FZD4, FZD10, FZD1) [receptor] up-regulates the activity of GNAS by binding.
  Evidence (PMID 22944199; Homo sapiens, muscle, skeletal muscle): Wnt7a binding to fzd7 activates pi3k through a g protein alpha s- dependent mechanism.

Frizzled (protein family) [receptor] up-regulates the activity of DVL1 by binding.
  Evidence (PMID 22944199; Homo sapiens): When canonical wnts bind to their respective fzd receptors, heterotrimeric g-proteins and dsh get activated and lead to the recruitment of axin to the fzd co-receptor lrp.

CTNNB1 (Catenin beta-1) up-regulates the activity of LEF1 [nuclear factor] by binding.
  Evidence (PMID 21078818; Homo sapiens): Phosphorylated lrp5/6 leads to inhibition of the so-called beta-catenin destruction complex (which includes axin, gsk3, dvl, ck1, and the tumor suppressor adenomatous polyposis coli), resulting in the stabilization and translocation of beta-catenin in the nucleus, where it activates target genes through binding to tcf/lef transcription factors.
  Evidence (PMID 23151663; Homo sapiens): Upon wnt activation, cytoplasmic beta-catenin is stabilized and enters the nucleus, where it associates with transcription factors, notably tcf (t cell factor) and lef (lymphoid enhancer-binding factor), to regulate the transcription of target genes. Thus beta-catenin regulates gene expression by direct interaction with transcription factors such as lef-1, providing a molecular mechanism for the transmission of signals, from cell-adhesion components or wnt protein to the nucleus.
  Evidence (PMID 15735151; Homo sapiens, T-lymphocyte): Activated dvl binds and inhibits the phosphorylation of beta catenin by gsk3beta/alfa, blocking beta catenin degradation), so that beta catenin accumulates and translocates to the nucleus, where it interacts with the t cell specific factor (tcf)/lymphoid enhancer binding factor 1 (lef-1) transcription factor and induces the transcription of target genes such as c-jun, c-myc, and cyclin d1

CTNNB1 increases the expression of MYC [nuclear factor] by transcriptional regulation (indirect).
  Evidence (PMID 16510874; Homo sapiens): Beta-cat promotes h3k4 trimethylation at the c-myc gene in vivo. H3k4 trimethylation in vivo requires prior ubiquitination of h2b, and we find that ubiquitin is necessary for transcription initiation on chromatin but not nonchromatin templates in vitro.Chromatin Immunoprecipitation experiments reveal that beta-cat recruits pygopus, bcl-9/legless, and mll/set1-type complexes to the c-myc enhancertogether with the negative wnt regulators, apc, and betatrcp.

MAPK8 (Mitogen-activated protein kinase 8) up-regulates LRP6 [receptor] by phosphorylation.
  Evidence (PMID 20974802; Homo sapiens, HEK-293 cell): We show that several proline-directed mitogen-activated protein kinases (mapks), such as p38, erk1/2, and jnk1 are sufficient and required for the phosphorylation of ppps/tp motifs of lrp6. External stimuli, which control the activity of mapks, such as phorbol esters and fibroblast growth factor 2 (fgf2) control the choice of the lrp6-ppps/tp kinase and regulate the amplitude of lrp6 phosphorylation and wnt/beta-catenin-dependent transcription.

MAPK8 up-regulates the activity of JUN [nuclear factor] by phosphorylation at Ser63 (KNSDLLTsPDVGLLK), Ser73 (VGLLKLAsPELERLI).
  Evidence (PMID 8137421; Chlorocebus aethiops, COS cell): The jnk-mediated phosphorylation of both ser63 and ser73 within the transactivation domain of c-jun potentiates its transcriptional activity.
  Evidence (PMID 8137421; Chlorocebus aethiops, COS-7 cell): JNK1 binds to the c-Jun transactivation domain and phosphorylates it on Ser-63 and Ser-73. The effect on AP-1 transcriptional activity results, in part, from enhanced phosphorylation of the c-Jun NH2-terminal activation domain.

MAPK8 up-regulates the activity of MYC [nuclear factor] by phosphorylation at Ser71 (SRRSGLCsPSYVAVT), Ser62 (LLPTPPLsPSRRSGL).
  Evidence (PMID 10551811; Homo sapiens, HEK-293 cell, HeLa cell): The jnk pathway is selectively involved in the c-myc-mediated apoptosis and that the apoptotic function of c-myc is directly regulated by jnk pathway through phosphorylation at ser-62 and ser-71.

DVL1 (Segment polarity protein dishevelled homolog DVL-1) down-regulates the activity of GSK3B/Axin/APC (complex) by binding.
  Evidence (PMID 10196136; Chlorocebus aethiops, COS cell): We have recently found that Dvl-1 directly binds to Axin and that the binding of Dvl-1 to Axin does not affect the interaction of GSK-3beta with Axin. It is possible that the binding of Dvl to Axin induces the structural change of the Axin complex; therefore GSK-3beta does not effectively phosphorylate Axin. This is the first demostration showing that Dvl inhibits the function of GSK-3beta directly.
  Evidence (PMID 20837657; Homo sapiens): In canonical wnt signaling, dsh phosphorylation inhibits the apcaxingsk3 complex, leading to beta-catenin stabilization.

DVL1 up-regulates the activity of RAC1 by binding.
  Evidence (PMID 19365405; Homo sapiens): B-catenin-independent wnt signaling can activate rho family gtpases through at least two mechanisms: (1) direct activation of rac1 by dvl;and (2) activation of rhoa via dvl-associated activator of morphogenesis-1 (daam1), possibly through the weak-similarity guaninenucleotide exchange factor (wgef)1.

DVL1 up-regulates the activity of DAAM1 by binding.
  Evidence (PMID 19365405; Homo sapiens): B-catenin-independent wnt signaling can activate rho family gtpases through at least two mechanisms: (1) direct activation of rac1 by dvl;and (2) activation of rhoa via dvl-associated activator of morphogenesis-1 (daam1), possibly through the weak-similarity guaninenucleotide exchange factor (wgef)1.

DVL1 up-regulates the activity of RAC1 (indirect).
  Evidence (PMID 23151663; Homo sapiens): In pcp , dvl binds to proteins such as pkc, atypical pkc (apkc), dvl associated activator of morphogenesis 1 (daam1), dvl-associating protein with a high frequency of leu residues (daple) and partitioning defective 6 (par6), which are important for the regulation of small gtpases such as rho and rac and, consequently, the cytoskeleton and cell polarity58.

GNAS (Guanine nucleotide-binding protein G(s) subunit alpha isoforms short) up-regulates GSK3B/Axin/APC (complex) by binding.
  Evidence (PMID 16293724; Homo sapiens, colonic cancer cell): We show that pge2 stimulates colon cancer cell growth through its heterotrimeric guanine nucleotide-binding protein (g protein) coupled receptor, ep2, by a signaling route that involves the activation of phosphoinositide 3-kinase and the protein kinase akt by free g protein bg subunits and the direct association of the g protein as subunit with the regulator of g protein signaling (rgs) domain of axin.

GNAS up-regulates the activity of ADCY1 by binding.
  Evidence (PMID 17652154; Homo sapiens): Because adenylyl cyclases are directly activated by G(s)alpha and the carboxyl termini of the various Galpha proteins determine their receptor coupling specificity, we proposed a set of chimeric G(s)alpha where the COOH-terminal five amino acids are replaced by those of other Galpha proteins and used these to dissect the potential Galpha linked to a given GPCR

GSK3B/Axin/APC (complex: AXIN1, APC, GSK3B) down-regulates the activity of CTNNB1 by phosphorylation at Thr41 (GIHSGATtTAPSLSG), Ser37 (YLDSGIHsGATTTAP), Ser33 (QQQSYLDsGIHSGAT).
  Evidence (PMID 23151663; Homo sapiens): Beta-catenin phosphorylation in vivo is sequentially carried out by two distinct kinases, ckialfa and gsk-3. Ckialfa phosphorylation of s45 proceeds and is required for subsequent gsk-3 phosphorylation of t41, s37, and s33 one key substrate of gsk3 is the transcriptional co-activator beta catenin, whichis inactivated by gsk3 mediated phosphorylation and targeted for proteasomal degradation in unstimulated cells.
  Evidence (PMID 19303846; Homo sapiens, neuron, brain): GSK3β regulates β-catenin stability by phosphorylating serine and threonine residues (Ser33/37 and Thr41) important for targeting β-catenin for ubiquitin-dependent proteasomal degradation
  Evidence (PMID 11955436; Homo sapiens): Wnt regulation of beta-catenin degradation is essential for development and carcinogenesis. beta-catenin degradation is initiated upon amino-terminal serine/threonine phosphorylation, which is believed to be performed by glycogen synthase kinase-3 (GSK-3) in complex with tumor suppressor proteins Axin and adnomatous polyposis coli (APC).
  Evidence (PMID 16293724; Homo sapiens, colonic cancer cell): This leads to the inactivation and release of glycogen synthase kinase 3beta from its complex with axin, thereby relieving the inhibitory phosphorylation of beta-catenin and activating its signaling pathway.
  Evidence (PMID 16293724; Homo sapiens, colonic cancer cell): Because phosphorylation of β-catenin by GSK-3β leads to its rapid ubiquitination and subsequent degradation in the proteosome, inactivation of GSK-3β is often a prerequisite for stimulating the accumulation, nuclear translocation, and functional activity of β-catenin

GSK3B/Axin/APC (complex) down-regulates CTNNB1 by binding.
  Evidence (PMID 22083140; Homo sapiens): The role of apc is less clear, but it clearly binds to both b-catenin and axin, and could shuttle b-catenin from the plasma membrane and nucleus to the cytoplasmic axin complex.

MYC (Myc proto-oncogene protein) [nuclear factor] represses the expression of SFRP1 [extracellular] by transcriptional regulation (indirect).
  Evidence (PMID 17485441; Homo sapiens, IMEC cell, mammary epithelial cell): c-Myc suppresses the Wnt inhibitors DKK1 and SFRP1, and derepression of DKK1 or SFRP1 reduces Myc-dependent transforming activity

MYC [nuclear factor] represses the expression of DKK1 [extracellular] by transcriptional regulation (indirect).
  Evidence (PMID 17485441; Homo sapiens): C-Myc suppresses the Wnt inhibitors DKK1 and SFRP1, and derepression of DKK1 or SFRP1 reduces Myc-dependent transforming activity

MYC [nuclear factor] up-regulates Proliferation (phenotype) (indirect).
  Evidence (PMID 9552384; Homo sapiens): C-myc has emerged as one of the central regulators of mammalian cell proliferation.

JUN (Transcription factor Jun) [nuclear factor] up-regulates Proliferation (phenotype) (indirect).
  Evidence (PMID 9878062; Homo sapiens): Functional data suggest that c-Jun is not merely a target for activation by many of the extracellular stimuli, but that it plays a role in mediating the cellular response. In the case of growth control, three lines of evidence suggest that the transcription factor AP-1, which is composed of Fos–Jun and Jun–Jun dimers, mediates cell proliferation in response to external growth signals in the form of peptide growth factors.

JUN [nuclear factor] up-regulates Cell_migration (phenotype) (indirect).
  Evidence (PMID 23151663; Homo sapiens): Planar cell polarity (PCP) signalling is prominently involved in the regulation of cell polarity, cell motility and morphogenetic movements, throught the activation of JUN transcription factor.

LEF1 (Lymphoid enhancer-binding factor 1) [nuclear factor] up-regulates Survival (phenotype) (indirect).
  Evidence (PMID 17081971; Homo sapiens): The interaction of beta-catenin with the N terminus of tcf/lef transiently converts it into an activator, translating the Wnt signal into the transient transcription of Tcf target genes. The Wnt pathway has distinct transcriptional outputs, which are determined by the identity of the responding cell, and range from cell proliferation and survival to the terminal differentiation of postmitotic cells.

LEF1 [nuclear factor] increases the expression of MYC [nuclear factor] by transcriptional regulation (indirect).
  Evidence (PMID 19653274; Homo sapiens): Expression of Lef-1 FL, but not the newly identified Lef-1 Deltaexon VI, induced the expression of the cell cycle regulating proteins c-myc and cyclin D1 in cooperation with beta-catenin and it enhanced cell proliferation

LEF1 [nuclear factor] up-regulates Proliferation (phenotype) (indirect).
  Evidence (PMID 17081971; Homo sapiens): The interaction of beta-catenin with the N terminus of tcf/lef transiently converts it into an activator, translating the Wnt signal into the transient transcription of Tcf target genes. The Wnt pathway has distinct transcriptional outputs, which are determined by the identity of the responding cell, and range from cell proliferation and survival to the terminal differentiation of postmitotic cells.

RAC1 (Ras-related C3 botulinum toxin substrate 1) up-regulates the activity of MAPK8 by binding.
  Evidence (PMID 22252525; Homo sapiens): The mechanism by which pak1 induced cancer growth might involve activation of jnk in the non-canonical wnt pathway, frizzled uses galfaq or galfai and gbetagamma dimers to activate phospholipase c (plc), resulting in protein kinase c (pkc) activation and calcium mobilization that regulates the transcription factor nfat, and frizzled also signals through the small gtpases rho and rac to c-jun n-terminal kinase (jnk), which activates the ap1 transcription factor.

ADCY1 (Adenylate cyclase type 1) up-regulates 3',5'-cyclic AMP (small molecule) by chemical modification.
  Evidence (PMID 22863277; Homo sapiens): To further explore the role of camp signaling in the hippo pathway, we treated cells with forskolin, an activator of adenylyl cyclase that results in cAMP production.

DAAM1 (Disheveled-associated activator of morphogenesis 1) up-regulates the activity of RAC1 (indirect).
  Evidence (PMID 23151663; Homo sapiens): In pcp, dvl binds to proteins such as pkc, atypical pkc (apkc), dvl?associated Activator of morphogenesis 1 (daam1), dvl-associating protein with a high frequency of leu residues (daple) and partitioning defective 6 (par6), which are important for the regulation of small gtpases such as rho and rac and, consequently, the cytoskeleton and cell polarity58.

DAAM1 up-regulates the activity of RHOA by binding.
  Evidence (PMID 19365405; Homo sapiens): B-catenin-independent wnt signaling can activate rho family gtpases through at least two mechanisms: (1) direct activation of rac1 by dvl;and (2) activation of rhoa via dvl-associated activator of morphogenesis-1 (daam1), possibly through the weak-similarity guaninenucleotide exchange factor (wgef)1.

3',5'-cyclic AMP (small molecule) up-regulates PRKACA by chemical activation.
  Evidence (PMID 22863277; Homo sapiens, HEK-293 cell): The cAMP signaling cascade can activate protein kinase a (PKA)

PRKACA (cAMP-dependent protein kinase catalytic subunit alpha) up-regulates the activity of CTNNB1 by phosphorylation at Ser675 (QDYKKRLsVELTSSL), Ser552 (QDTQRRTsMGGTQQQ).
  Evidence (PMID 16476742; Homo sapiens, HEK-293 cell): In the present study, we have shown that (i) beta-catenin can be phosphorylated by protein kinase a (pka) in vitro and in intact cells at two novel sites, ser-552 and ser-675;(ii) phosphorylation by pka promotes the transcriptional activity (tcf/lef transactivation) of beta-catenin

PRKACA down-regulates the activity of RHOA by phosphorylation at Ser188 (ARRGKKKsGCLVL).
  Evidence (PMID 12654918; Mus musculus): PKA phosphorylates RhoA on Ser188. the addition of a negative charge to Ser188 is sufficient to diminish both RhoA activation and activity within the context of a cell.

Genes: ADCY1, APC, AXIN1, CREB1, CSNK1A1, CTNNB1, DAAM1, DKK1, DVL1, FZD1, FZD10, FZD2, FZD3, FZD4, FZD5, FZD6, FZD7, FZD8, FZD9, GNAS, GSK3B, JUN, LEF1, LRP5, LRP6, MAPK8, MYC, PRKACA, RAC1, RHOA, ROCK1, SFRP1, WNT1, WNT10A, WNT10B, WNT11, WNT16, WNT2, WNT2B, WNT3, WNT3A, WNT4, WNT5A, WNT5B, WNT6, WNT7A, WNT7B, WNT8A, WNT8B, WNT9A, WNT9B